METHIONINE METABOLISM in Cricetulus griseus
Subsystem of iCHOv1, a genome-scale metabolic model of Cricetulus griseus. It holds 2 reactions and 3 genes.

- 2,3-diketo-5-methylthio-1-phosphopentane + H2O + O2 -> 3-(methylthio)propionate + Carbon monoxide + Formate + 2 H+ + Phosphate in the cytosol. 2,3-diketo-5-methylthio-1-phosphopentane degradation reaction 2, encoded by Adi1. MetaNetX MNXR138247.
- H2O + L-Methionine + O2 -> 2-keto-4-methylthiobutyrate + Hydrogen peroxide + Ammonium in the cytosol. L-Methionine oxidase (EC 1.4.3.2), encoded by LOC100753207 or Il4i1. KEGG R00648; MetaNetX MNXR101478.